Organism: Homo sapiens

Regulation collected from pathway and interaction resources:
- MYC (Myc proto-oncogene protein) activates [this gene product] [SPIKE; PMID 17093053]
- Signalling regulators without a cited paper, each acts on [this gene product]: EGFR [PhosphoPoint]
- AR (Androgen receptor) regulates transcription of [this gene product] [HTRIdb; PMID 20610535]
- E2F4 (Transcription factor E2F4) regulates transcription of [this gene product] [HTRIdb; PMID 17531812]
- FOXP3 (Forkhead box protein P3) regulates transcription of [this gene product] [HTRIdb; PMID 20554955]
- hsa-miR-1-3p targets the mRNA of [this gene product] [miRTarBase, miRecords; PMID 22210864, 15685193]
- hsa-miR-122a;hsa-miR-122 targets the mRNA of [this gene product] [miRTarBase; PMID 19296470]
- Binding partners, no direction known: ACTB [HPRD, SPIKE; PMID 14592989, 16189514]; NUP62 [HPRD, IntAct, SPIKE; PMID 16189514, 21516116, 29892012]; PFN1 [HPRD, SPIKE; PMID 14592989, 16189514]; VASP [HPRD, SPIKE; PMID 14592989, 16189514]

Intercellular roles and location: intracellular, transmembrane

Target: XPO6
Identifier: Q96QU8
Protein name: Exportin-6